L-valine biosynthesis in Escherichia coli (strain ATCC 8739 / DSM 1576 / NBRC 3972 / NCIMB 8545 / WDCM 00012 / Crooks)

Class: Amino-acid biosynthesis

Sub-pathway: L-valine from pyruvate
Step 2 of 4: Ketol-acid reductoisomerase (NADP(+)), gene ilvC (EcolC_4228), UniProt B1IWC4, EC 1.1.1.86
  (2R)-2,3-dihydroxy-3-methylbutanoate + NADP(+) = (2S)-2-acetolactate + NADPH + H(+) [RHEA:22068]
  (2R,3R)-2,3-dihydroxy-3-methylpentanoate + NADP(+) = (S)-2-ethyl-2-hydroxy-3-oxobutanoate + NADPH + H(+) [RHEA:13493]
  Cofactors: Mg(2+)
  Evidence for the pathway: by sequence model
Step 3 of 4: Dihydroxy-acid dehydratase, gene ilvD (EcolC_4231), UniProt B1IWX5, EC 4.2.1.9
  (2R)-2,3-dihydroxy-3-methylbutanoate => 3-methyl-2-oxobutanoate + H2O [RHEA:24809]
  (2R,3R)-2,3-dihydroxy-3-methylpentanoate => (S)-3-methyl-2-oxopentanoate + H2O [RHEA:27694]
  Cofactors: [2Fe-2S] cluster, Mg(2+)
  Function: Functions in the biosynthesis of branched-chain amino acids. Catalyzes the dehydration of (2R,3R)-2,3-dihydroxy-3-methylpentanoate (2,3-dihydroxy-3-methylvalerate) into 2-oxo-3-methylpentanoate (2-oxo-3-methylvalerate) and of (2R)-2,3-dihydroxy-3-methylbutanoate (2,3-dihydroxyisovalerate) into 2-oxo-3-methylbutanoate (2-oxoisovalerate), the penultimate precursor to L-isoleucine and L-valine, respectively.
  Evidence for the pathway: by sequence model
